(3S)-6-Acetamido-3-aminohexanoate
KEGG compound C21604

Properties
Formula: C8H16N2O3
Exact mass: 188.1161
Mol weight: 188.22

Reactions
Acetyl-CoA + (3S)-3,6-Diaminohexanoate <=> CoA + (3S)-6-Acetamido-3-aminohexanoate (R11701, EC 2.3.1.264)

Cross-references
PubChem: 340125662
